BMP4 in adipose-derived stem cell differentiation: A minireview
The role of BMP4 in adipose-derived stem cell differentiation: A minireview. Abdul Malik Setiawan, et al. Front Cell Dev Biol. 2022;10:1045103. PMC9634734, F1

BMP4 signaling pathways and its’ regulatory mechanisms in stem cell differentiation: (A) Activation of smad-dependent pathway is initiated when BMP4 dimer binds to BMPR1/2 complex. This interaction activates the phosphorylation of receptor-associated SMADs (SMAD 1/5/8) by BMPR1 to produce R-smads. R-smads then recruit SMAD4 to form Co-smad and translocate into the nucleus leading to downstream signaling. (B) In smad-independent pathway, BMPR1 activates MAP kinase and acts as transcription factors inside the nucleus. Both pathways induce cell commitment and differentiation. (C) BMP4 signaling pathways are regulated by intracellular and extracellular antagonist molecules. Extracellular BMP antagonist (noggin, chordin, follistatin, gremlin and BAMBI) binds to BMP4 dimer ligand and prevent the interaction of BMP4 ligand with its BMP receptors leading to no activation of smad-dependent pathway. On the other hand, intracellular BMP antagonist, known as inhibitory smad (I-smad), shutdown the activated smad-dependent pathway by preventing the phosphorylation of r-smads and block the interaction between R-smads with Co-smads. This schematic was created with BioRender.com.

Candidate Homo sapiens genes, from OCR of the figure and alias matching: BMP4, BAMBI, BMPR2
Candidate Mus musculus genes, from OCR of the figure and alias matching: Bmp4, Bambi, Smad1, Smad5, Smad4, Bmpr2
